Automatic matches of the figure's words to Homo sapiens gene names (unchecked): EIF4E, VDAC3, DET1

Caption: A network between the subset of the GWAS candidate genes identified using the publicly available resource AraNet []. The network visualization is generated using Cytoscape software []. The Gene Ontology (GO)-biological process enrichment of a subset list of GWAS genes for ΔRGR(-P-Fe, -Fe) were conducted using AraNet. Genes enriched in GO terms are marked with stars: “chromatin modification” (blue), “DNA replication” (red), and “regulation of cell cycle” (green).
Paper: Systems genomics approaches provide new insights into Arabidopsis thaliana root growth regulation under combinatorial mineral nutrient limitation. Nadia Bouain, et al. PLoS Genet. 2019 Nov;15(11):e1008392. PMC6834251, F8
Pathway figure: Systems genomics approaches provide new insights into Arabidopsis thaliana root growth regulation under combinatorial mineral nutrient limitation
